ADORA1-P2RY1 complex
Homo sapiens, CORUM

P2Y1 receptor activation induces A1 receptor heterologous desensitization. The interaction between A1 and P2Y1 receptors may play an important role in the purinergic signaling cascade in astrocytes, which are involved in cell-to-cell communication and in control of synaptic transmission, particularly during pathological conditions, when large amounts of purines are released (PMID: 18500760).

Functions: G protein-coupled adenosine receptor signaling pathway; G protein-coupled receptor signaling pathway; G protein-coupled purinergic nucleotide receptor signaling pathway
Cell line: human astrocytoma cells
Purification: coimmunoprecipitation
Reference: PMID 18500760

Subunits (2):
- ADORA1 (adenosine A1 receptor): Adenosine receptor A1
- P2RY1 (purinergic receptor P2Y1): P2Y purinoceptor 1
